Pathway figure: The mechanisms that tumor-derived Igs promoted tumor cell growth and proliferation
Paper: Current insights into the expression and functions of tumor-derived immunoglobulins. Jing Zhao, et al. Cell Death Discov. 2021;7:148. PMC8257790, F4
Possible Homo sapiens genes, matched automatically to the figure's text: CASP1, CASP2, CASP4, CASP5, CASP6, CASP8, CASP9, CASP10, CASP12, CASP14, CASP3, CASP7, MAPK1, MAPK3, MAPK11, MAPK12, MAPK13, MAPK14, MAPK8, MAPK9, MAPK10, EPHB2, CUBN, CRK, AIMP2, GRAP2, AHSA1, POLDIP2, TLR4, DNAH8, MYC, MAP2K7, MAP2K1, MAP2K2

Caption: Tumor-derived Igs augmented multiple tumor cell growth and proliferation through positively or negatively regulating the following cell signaling pathways or biological processes or important molecules, including MAPK/ERK signaling pathway, MAPK/p38 signaling pathway, TLR4 signaling pathway, MEK/ERK/c-Myc signaling pathway, caspase-dependent signaling pathway, apoptosis, cell cycle, ATPase, and proliferation markers. Tumor-derived IgG specifically recognized by RP215 promoted cancer (breast cancer and LSCC) cell proliferation.
